Equation: morphine + NADP(+) = morphinone + NADPH + H(+)
Left side:
- morphine [morphine(1+)]: CHEBI:58097; formula C17H20NO3, charge 1; SMILES C[NH+]1CC[C@]23c4c5ccc(O)c4O[C@H]2[C@@H](O)C=C[C@H]3[C@H]1C5
- NADP(+) [NADP(3−)]: CHEBI:58349; formula C21H25N7O17P3, charge -3; SMILES NC(=O)c1ccc[n+]([C@@H]2O[C@H](COP(=O)([O-])OP(=O)([O-])OC[C@H]3O[C@@H](n4cnc5c(N)ncnc54)[C@H](OP(=O)([O-])[O-])[C@@H]3O)[C@@H](O)[C@H]2O)c1
Right side:
- morphinone [morphiniumone(1+)]: CHEBI:57728; formula C17H18NO3, charge 1; SMILES C[NH+]1CC[C@]23c4c5ccc(O)c4O[C@H]2C(=O)C=C[C@H]3[C@H]1C5
- NADPH [NADPH(4−)]: CHEBI:57783; formula C21H26N7O17P3, charge -4; SMILES NC(=O)C1=CN([C@@H]2O[C@H](COP(=O)([O-])OP(=O)([O-])OC[C@H]3O[C@@H](n4cnc5c(N)ncnc54)[C@H](OP(=O)([O-])[O-])[C@@H]3O)[C@@H](O)[C@H]2O)C=CC1
- H(+) [hydron]: CHEBI:15378; formula H, charge 1; SMILES [H+]
Reaction SMILES (left to right): [H][C@]12/C=C\[C@H](O)[C@@H]3OC4=C5C(=C\C=C/4O)/C[C@H]1[NH+](C)CC[C@]/532.NC(=O)C1=CC=C[N+]([C@@H]2O[C@H](COP(=O)([O-])OP(=O)([O-])OC[C@H]3O[C@@H](N4C=NC5=C4N=CN=C5N)[C@H](OP(=O)([O-])[O-])[C@@H]3O)[C@@H](O)[C@H]2O)=C1>>C[NH+]1CC[C@]23C4=C5O[C@H]2C(=O)/C=C\[C@H]3[C@H]1CC4=CC=C5O.NC(=O)C1=CN([C@@H]2O[C@H](COP(=O)([O-])OP(=O)([O-])OC[C@H]3O[C@@H](N4C=NC5=C4N=CN=C5N)[C@H](OP(=O)([O-])[O-])[C@@H]3O)[C@@H](O)[C@H]2O)C=CC1.[H+]
Status: approved, chemically balanced.

Enzymes curated in Swiss-Prot (8 proteins, 4 organisms):
- Papaver somniferum (Opium poppy): COR1.5 (B9VRJ2; physiological direction left-to-right and right-to-left; experimental; PMID:29779229); COR1.4 (Q9SQ67; physiological direction left-to-right and right-to-left; experimental; PMID:29779229); COR1.3 (Q9SQ68; physiological direction left-to-right and right-to-left; experimental; PMID:10417697, PMID:29779229); COR1.2 (Q9SQ69; physiological direction left-to-right and right-to-left; experimental; PMID:29779229); COR1.1 (Q9SQ70; physiological direction left-to-right and right-to-left; experimental; PMID:29779229)
- Mesocricetus auratus (Golden hamster): AKR1C13 (P82809)
- Oryctolagus cuniculus (Rabbit): (P82810)
- Pseudomonas putida (Arthrobacter siderocapsulatus): morA (Q02198)

Literature: PMID:3539118, PMID:2580834, PMID:29779229

Enzyme classification: EC 1.1.1.218, morphine 6-dehydrogenase
Cross-references: MetaCyc MORPHINE-6-DEHYDROGENASE-RXN; KEGG R03592
Rhea entry RHEA:14321.
